Text mining of the figure suggests these Homo sapiens genes: MAPK3, MAPK1, MAPK14, MAPK11, MAPK12, MAPK10, MAPK9, MAPK13, MAPK8

Caption: Schematic presentation of the signaling pathways involved in H. erinaceus mycelium inhibited transient global ischemia brain apoptosis and inflammation in rats. The effects of erinacine A on the scavenger of ROS, which inhibits iNOS, p38 MAPK and CHOP protein inactivation. These results suggest that the iNOS/p38 MAPK pathway may be involved in neuronal survival mediated by erinacine A after ischemic injury.
Paper: Protective Effects of Hericium erinaceus Mycelium and Its Isolated Erinacine A against Ischemia-Injury-Induced Neuronal Cell Death via the Inhibition of iNOS/p38 MAPK and Nitrotyrosine. Kam-Fai Lee, et al. Int J Mol Sci. 2014 Sep;15(9):15073-15089. PMC4200813, Figure 7
Pathway figure: Schematic presentation of the signaling pathways involved in H
